Relations of Homo sapiens ZBP1 in Comparative Toxicogenomics Database, through Pathway Commons

ZBP1 is affected by Aflatoxin B2 alpha [PMID 30157460]; Zinc deficiency [PMID 22171008]; aflatoxin B1 [PMID 27153756, 30157460]; all-trans-retinoic acid [PMID 33167477]; alpha phellandrene [PMID 25075043]; benzo[a]pyrene [PMID 27901495, 30157460]; disodium selenite [PMID 18175754]; nickel atom [PMID 24768652].